Galactarate degradation in Escherichia coli O139:H28 (strain E24377A / ETEC)

Class: Carbohydrate acid metabolism

Sub-pathway: D-glycerate from galactarate
Step 2 of 3: 5-keto-4-deoxy-D-glucarate aldolase, gene garL (EcE24377A_3604), UniProt A7ZS18, EC 4.1.2.20
  5-dehydro-4-deoxy-D-glucarate = 2-hydroxy-3-oxopropanoate + pyruvate [RHEA:27726]
  2-dehydro-3-deoxy-D-glucarate = 2-hydroxy-3-oxopropanoate + pyruvate [RHEA:10268]
  Cofactors: Mg(2+)
  Function: Catalyzes the reversible retro-aldol cleavage of both 5-keto-4-deoxy-D-glucarate and 2-keto-3-deoxy-D-glucarate to pyruvate and tartronic semialdehyde.
  Evidence for the pathway: by sequence model
